EC 5.4.3.2: lysine 2,3-aminomutase (BRENDA) (part 1 of 2)
Reaction: L-lysine = (3S)-3,6-diaminohexanoate
Class: Isomerases > Intramolecular transferases > Transferring amino groups
Synonyms: Aminomutase, lysine 2,3-, Mutase, lysine 2,3-amino-, L-Lysine-2,3-aminomutase, LAM, KAM, lysine 2,3-aminomutase, lysine-2,3-aminomutase, AblA, YjeK, kamA, HD73_2540
BRENDA pathways: lysine metabolism
KEGG pathways: Lysine degradation
MetaCyc pathways: L-lysine fermentation to acetate and butanoate

Chirpich, T.P.; Zappia, V.; Costilow, R.N.; Barker, H.A. Lysine 2,3-aminomutase. Purification and properties of a pyridoxal phosphate and S-adenosylmethionine-activated enzyme (1970), J. Biol. Chem., 245, 1778-1789.
Organisms: Clostridium sp., Clostridium sp. SB4
Substrates and products: L-Lys -> (3S)-3,6-diaminohexanoic acid (r) [Clostridium sp., Clostridium sp. SB4]; L-Lys -> (3S)-3,6-diaminohexanoic acid (reaction with D-Lys is less than 1% of the reaction with L-Lys) [Clostridium sp., Clostridium sp. SB4]
Cofactors: pyridoxal 5'-phosphate (activates) [Clostridium sp.]
Metals and ions: Fe2+ (sulfhydryl compound + 0.9 mM Fe2+ reactivates oxygen-inactivated enzyme) [Clostridium sp.]
Activators (+): S-adenosylmethionine (activates) [Clostridium sp.]; S-adenosylmethionine (maximal activity with 3.7 M per mol of enzyme) [Clostridium sp.]; S-adenosylmethionine (Km: 0.000028 mM) [Clostridium sp.]; sulfhydryl compound (can reactivate oxygen-inactivated enzyme, optimal activation when 0.9 mM Fe2+ is present) [Clostridium sp.]
Inhibitors (-): Co2+ (0.1 mM, 80% inhibition) [Clostridium sp.]; S-adenosylhomocysteine (competitive towards S-adenosylmethionine) [Clostridium sp.]; S-aminoethylcysteine [Clostridium sp.]
KM: 6.6 mM for L-Lys [Clostridium sp.]
Specific activity: 6.4 µmol/min/mg [Clostridium sp.]
Molecular weight: 285000 Da (gel filtration, disc gel electrophoresis) [Clostridium sp.]
pH optimum: 8 [Clostridium sp.]
pH range: 6-9.8 (about 50% of maximal activity at pH 6.0 and 9.8) [Clostridium sp.]
Temperature optimum: 37 °C [Clostridium sp.]
Temperature range: 10-60 °C (about 25% of maximal activity at 10°C and 60°C) [Clostridium sp.]
Storage: -10°C, under argon, 30 mM Tris/Cl buffer, pH 7.8, 0.01 mM pyridoxal phosphate, 15% v/v glycerol, 10-15% loss of activity after 3 months [Clostridium sp.]
Oxidation stability: rapid inactivation by oxygen [Clostridium sp.]

Zappia, V.; Barker, H.A. Studies on lysine-2,3-aminomutase. Subunit structure and sulfhydryl groups (1970), Biochim. Biophys. Acta, 207, 505-513.
Organisms: Clostridium sp., Clostridium sp. SB4
Substrates and products: L-Lys -> (3S)-3,6-diaminohexanoic acid [Clostridium sp., Clostridium sp. SB4]
Inhibitors (-): iodoacetic acid [Clostridium sp.]; NEM [Clostridium sp.]; PCMB [Clostridium sp.]; SDS (50 mM, the rate of inactivation decreases in the presence of L-Lys, S-adenosylmethionine or S-adenosylhomocysteine. The SDS-dissociated enzyme can be slightly reactivated by removal of the detergent by gel filtration or dialysis) [Clostridium sp.]; Urea (4 M) [Clostridium sp.]
Subunits: hexamer (6 * 48000, SDS-PAGE) [Clostridium sp.]
Molecular weight: 48000 Da (6 * 48000, SDS-PAGE) [Clostridium sp.]

Chirpich, T.P.; Barker, H.A. Lysine-2,3-aminomutase (Clostridium) (1971), Methods Enzymol., 17B, 215-222.
Organisms: Clostridium sp., Clostridium sp. SB4
Substrates and products: L-Lys -> (3S)-3,6-diaminohexanoic acid (r) [Clostridium sp., Clostridium sp. SB4]
Cofactors: vitamin B6 (enzyme contains 0.9 M per 230000 MW protein) [Clostridium sp.]
Activators (+): Reducing agent (required) [Clostridium sp.]; S-adenosylmethionine (activates) [Clostridium sp.]; S-adenosylmethionine (Km: 0.00003 mM with 10 mM Lys as substrate) [Clostridium sp.]
Inhibitors (-): Co2+ (0.1 mM, 80% inhibition) [Clostridium sp.]; S-adenosylhomocysteine (competitive towards S-adenosylmethionine) [Clostridium sp.]; S-aminoethylcysteine [Clostridium sp.]
KM: 6.6 mM for L-Lys [Clostridium sp.]
Specific activity: 4.1 µmol/min/mg [Clostridium sp.]
Molecular weight: 230000 Da (gel filtration) [Clostridium sp.]
Storage: -10°C, 20 mM potassium phosphate buffer, pH 6.7, partially purified enzyme, approximately 25% loss of activity in 2 months [Clostridium sp.]

Barker, H.A.; Kahn, J.M.; Hedrick, L. Pathway of lysine degradation in Fusobacterium nucleatum (1982), J. Bacteriol., 152, 201-207.
Organisms: Fusobacterium nucleatum
Substrates and products: L-Lys -> (3S)-3,6-diaminohexanoic acid

Aberhart, D.J.; Gould, S.J.; Lin, H.J.; Thiruvengadam, T.K.; Weiller, B.H. Stereochemistry of lysine 2,3-aminomutase isolated from Clostridium subterminale strain SB4 (1983), J. Am. Chem. Soc., 105, 5461-5470.
Organisms: Clostridium subterminale, Clostridium subterminale SB4
Reaction and mechanism: L-lysine = (3S)-3,6-diaminohexanoate (substantially or completely intermolecular hydrogen transfer) [Clostridium subterminale]
Substrates and products: L-Lys -> (3S)-3,6-diaminohexanoic acid ((2S)-alpha-Lys) [Clostridium subterminale, Clostridium subterminale SB4]

Thiruvengadam, T.K.; Gould, S.J.; Aberhart, D.J.; Lin, H.J. Biosynthesis of Streptothricin F. 5. Formation of beta-lysine by Streptomyces L-1689-23 (1983), J. Am. Chem. Soc., 105, 5470-5476.
Organisms: Streptomyces sp., Streptomyces sp. L-1689-23
Protein: L-1689-23 [Streptomyces sp., Streptomyces sp. L-1689-23]
Natural substrates and products: L-Lys -> ? (formation of (3S)-3,6-diaminohexanoic acid for biosynthesis of streptothricin F) [Streptomyces sp., Streptomyces sp. L-1689-23]
Substrates and products: L-Lys -> (3S)-3,6-diaminohexanoic acid [Streptomyces sp., Streptomyces sp. L-1689-23]

Petrovich, R.M.; Ruzicka, F.J.; Reed, G.H.; Frey, P.A. Metal cofactors of lysine-2,3-aminomutase (1991), J. Biol. Chem., 266, 7656-7660.
Organisms: Clostridium sp., Clostridium sp. SB4
Substrates and products: L-Lys -> (3S)-3,6-diaminohexanoic acid [Clostridium sp., Clostridium sp. SB4]
Cofactors: pyridoxal 5'-phosphate (required) [Clostridium sp.]
Metals and ions: Co2+ (contains 3.5 gatom of cobalt per mol of enzyme) [Clostridium sp.]; Co2+ (enzyme bound cofactor) [Clostridium sp.]; Cu2+ (enzyme-bound, occupies cobalt sites in the enzyme under conditions of insufficient cobalt in the growth medium, even the best preparations contain a small amount) [Clostridium sp.]; Fe2+ (Fe-S cluster is required as cofactor) [Clostridium sp.]; Fe2+ (12 gatom of iron and of sulfide per mol of hexameric enzyme) [Clostridium sp.]; Zn2+ (enzyme-bound, occupies cobalt sites in the enzyme under conditions of insufficient cobalt in the growth medium, even the best preparations contain a small amount) [Clostridium sp.]
Activators (+): S-adenosylmethionine (required) [Clostridium sp.]

Song, K.B.; Frey, P.A. Molecular properties of lysine-2,3-aminomutase (1991), J. Biol. Chem., 266, 7651-7655.
Organisms: Clostridium subterminale, Clostridium subterminale SB4
Substrates and products: L-Lys -> (3S)-3,6-diaminohexanoic acid [Clostridium subterminale, Clostridium subterminale SB4]
Cofactors: pyridoxal 5'-phosphate (enzyme contains approximately 6 molecules per hexameric enzyme) [Clostridium subterminale]
Subunits: hexamer (6 * 48000, SDS-PAGE) [Clostridium subterminale]
Molecular weight: 48000 Da (6 * 48000, SDS-PAGE) [Clostridium subterminale]; 259000 Da (calculation from sedimentation and diffusion coefficient) [Clostridium subterminale]

Aberhart, D.J. Studies of the mechanism of lysine 2,3-aminomutase (1988), J. Chem. Soc. Perkin Trans. I, 1988, 343-350.
Organisms: Clostridium subterminale, Clostridium subterminale SB4
Reaction and mechanism: L-lysine = (3S)-3,6-diaminohexanoate (mechanism) [Clostridium subterminale]
Substrates and products: L-Lys -> (3S)-3,6-diaminohexanoic acid [Clostridium subterminale, Clostridium subterminale SB4]
Activators (+): S-adenosylmethionine (required) [Clostridium subterminale]; S-adenosylmethionine (does not serve as hydrogen carrier in the reaction) [Clostridium subterminale]

Aberhart, D.J.; Cotting, J.A. Mechanistic studies on lysine 2,3-aminomutase: carbon-13-deuterium crossover experiments (1988), J. Chem. Soc. Perkin Trans. I, 1988, 2119-2122.
Organisms: Clostridium subterminale
Reaction and mechanism: L-lysine = (3S)-3,6-diaminohexanoate (mechanism); L-lysine = (3S)-3,6-diaminohexanoate (only the migrating (3-pro-R) hydrogen of alpha-Lys is involved in the intermolecular exchange)
Substrates and products: L-Lys -> (3S)-3,6-diaminohexanoic acid

Frey, P.A.; Reed, G.H. Lysine 2,3-aminomutase and the mechanism of the interconversion of lysine and beta-lysine (1993), Adv. Enzymol. Relat. Areas Mol. Biol., 66, 1-39.
Organisms: Clostridium sp.
Reaction and mechanism: L-lysine = (3S)-3,6-diaminohexanoate (mechanism); L-lysine = (3S)-3,6-diaminohexanoate (formation of substrate radicals as intermediates)
Substrates and products: L-Lys -> (3S)-3,6-diaminohexanoic acid
Cofactors: pyridoxal 5'-phosphate (required); pyridoxal 5'-phosphate (contains 5.5 mol of pyridoxal phosphate per mol of hexameric enzyme)
Metals and ions: Co2+ (enzyme bound cofactor); Fe2+ (Fe-S cluster is required as cofactor); Fe2+ (12 gatom of iron and of sulfide per mol of hexameric enzyme)
Activators (+): S-adenosylmethionine (required)

Frey, P.A.; Moss, M.; Petrovich, R.; Baraniak, J. The roles of S-adenosylmethionine and pyridoxal phosphate in the lysine 2,3-aminomutase reaction (1990), Ann. N. Y. Acad. Sci., 585, 368-378.
Organisms: Clostridium sp.
Substrates and products: L-Lys -> (3S)-3,6-diaminohexanoic acid
Cofactors: pyridoxal 5'-phosphate (required); pyridoxal 5'-phosphate (role in lysine 2,3-aminomutase reaction)
Metals and ions: Co2+ (enzyme bound cofactor); Fe2+ (Fe-S cluster is required as cofactor)
Activators (+): S-adenosylmethionine (required); S-adenosylmethionine (plays a role in lysine 2,3-aminomutase reaction)
Subunits: hexamer (gel filtration); hexamer (6 * 48000, SDS-PAGE)
Molecular weight: 48000 Da (6 * 48000, SDS-PAGE)
Oxidation stability: inactivation by purification in air, reactivation by prolonged anaerobic incubation with glutathione and dithionite

Frey, P.A.; Ballinger, M.D.; Reed, G.H. S-Adenosylmethionine: a "poor man's coenzyme B12" in the reaction of lysine 2,3-aminomutase (1998), Biochem. Soc. Trans., 26, 304-310.
Organisms: Clostridium sp.
Reaction and mechanism: L-lysine = (3S)-3,6-diaminohexanoate (mechanism of radical rearrangement in the reaction)
Natural substrates and products: L-Lys -> ? (production of (3S)-3,6-diaminohexanoic acid for the biosynthesis of antibiotics)
Substrates and products: L-Lys -> (3S)-3,6-diaminohexanoic acid
Cofactors: pyridoxal 5'-phosphate (required); pyridoxal 5'-phosphate (role in lysine 2,3-aminomutase reaction)
Metals and ions: Fe2+ (Fe-S cluster is required as cofactor); Fe2+ (contains [4Fe-4S] clusters)
Activators (+): S-adenosylmethionine (required); S-adenosylmethionine (plays a role in lysine 2,3-aminomutase reaction)

Lieder, K.W.; Booker, S.; Ruzicka, F.J.; Beinert, H.; Reed, G.H.; Frey, P.A. S-Adenosylmethionine-dependent reduction of lysine 2,3-aminomutase and observation of the catalytically functional iron-sulfur centers by electron paramagnetic resonance (1998), Biochemistry, 37, 2578-2585.
Organisms: Clostridium subterminale
Reaction and mechanism: L-lysine = (3S)-3,6-diaminohexanoate (reaction proceeds by a substrate radical rearrangement mechanism, in which the external aldimine formed between pyridoxal phosphate and Lys is initially converted into a lysyl-radical intermediate by hydrogen abstraction from C3)
Substrates and products: L-Lys -> (3S)-3,6-diaminohexanoic acid
Cofactors: pyridoxal 5'-phosphate (required); pyridoxal 5'-phosphate (role in lysine 2,3-aminomutase reaction)
Metals and ions: Fe2+ (role of the iron-sulfur clusters in the reaction); Fe2+ (Fe-S cluster is required as cofactor)
Activators (+): S-adenosylmethionine (required); S-adenosylmethionine (plays a role in lysine 2,3-aminomutase reaction)

Frey, P.A. Lysine 2,3-aminomutase: is adenosylmethionine a poor man's adenosylcobalamin? (1993), FASEB J., 7, 662-670.
Organisms: Clostridium subterminale
Substrates and products: L-Lys -> (3S)-3,6-diaminohexanoic acid
Cofactors: pyridoxal 5'-phosphate (required)
Metals and ions: Co2+ (enzyme contains Co2+, required); Fe2+ (Fe-S cluster is required as cofactor)
Activators (+): S-adenosylmethionine (activates); S-adenosylmethionine (the 5'-deoxyadenosyl moiety of S-adenosylmethionine mediates hydrogen transfer); S-adenosylmethionine (plays a role in lysine 2,3-aminomutase reaction)

Moss, M.L.; Frey, P.A. Activation of lysine 2,3-aminomutase by S-adenosylmethionine (1990), J. Biol. Chem., 265, 18112-18115.
Organisms: Clostridium sp., Clostridium sp. SB4
Substrates and products: L-Lys -> (3S)-3,6-diaminohexanoic acid [Clostridium sp., Clostridium sp. SB4]
Activators (+): S-adenosylmethionine (activates) [Clostridium sp.]; S-adenosylmethionine (activation of the enzyme involves a transfer of the 5'-deoxyadenosyl moiety from S-adenosylmethionine to another species associated with the enzyme, presumably another cofactor, to form an adenosyl cofactor that functions as the proximal, hydrogen abstracting species) [Clostridium sp.]

Baraniak, J.; Moss, M.L.; Frey, P.A. Lysine 2,3-aminomutase. Support for a mechanism of hydrogen transfer involving S-adenosylmethionine (1989), J. Biol. Chem., 264, 1357-1360.
Organisms: Clostridium sp., Clostridium sp. SB4
Reaction and mechanism: L-lysine = (3S)-3,6-diaminohexanoate (activation of the enzyme may involve a transformation of S-adenosylmethionine into a form that promotes the generation of an adenosyl-5' free radical, which abstracts hydrogen from Lys to form 5'-deoxyadenosine as an intermediate) [Clostridium sp.]
Substrates and products: L-Lys -> (3S)-3,6-diaminohexanoic acid [Clostridium sp., Clostridium sp. SB4]
Cofactors: pyridoxal 5'-phosphate (contains pyridoxal phosphate) [Clostridium sp.]
Metals and ions: Fe2+ (contains iron) [Clostridium sp.]
Activators (+): S-adenosylmethionine (activates) [Clostridium sp.]

Ballinger, M.D.; Frey, P.A.; Reed, G.H.; LoBrutto, R. Pulsed electron paramagnetic resonance studies of the lysine 2,3-aminomutase substrate radical: evidence for participation of pyridoxal 5'-phosphate in a radical rearrangement (1995), Biochemistry, 34, 10086-10093.
Organisms: Clostridium sp., Clostridium sp. SB4
Reaction and mechanism: L-lysine = (3S)-3,6-diaminohexanoate (evidence for participation of pyridoxal 5'-phosphate in a radical rearrangement, formation of an aldimine linkage between the pyridoxal 5'-phosphate and the beta-nitrogen of (3S)-3,6-diaminohexanoic acid) [Clostridium sp.]
Substrates and products: L-Lys -> (3S)-3,6-diaminohexanoic acid [Clostridium sp., Clostridium sp. SB4]
Cofactors: pyridoxal 5'-phosphate (evidence for participation of pyridoxal 5'-phosphate in a radical rearrangement, formation of an aldimine linkage between the pyridoxal 5'-phosphate and the beta-nitrogen of (3S)-3,6-diaminohexanoic acid) [Clostridium sp.]

Ballinger, M.D.; Frey, P.A.; Reed, G.H. Structure of a substrate radical intermediate in the reaction of lysine 2,3-aminomutase (1992), Biochemistry, 31, 10782-10789.
Organisms: Clostridium sp.
Reaction and mechanism: L-lysine = (3S)-3,6-diaminohexanoate (structure of a substrate radical intermediate in the reaction)
Substrates and products: L-Lys -> (3S)-3,6-diaminohexanoic acid

Ballinger, M.D.; Reed, G.H.; Frey, P.A. An organic radical in the lysine 2,3-aminomutase reaction (1992), Biochemistry, 31, 949-953.
Organisms: Clostridium sp.
Reaction and mechanism: L-lysine = (3S)-3,6-diaminohexanoate (lysine radicals participate in the rearrangement mechanism)
Substrates and products: L-Lys -> (3S)-3,6-diaminohexanoic acid

Chen, D.; Ruzicka, F.J.; Frey, P.A. A novel lysine 2,3-aminomutase encoded by the yodO gene of Bacillus subtilis: characterization and the observation of organic radical intermediates (2000), Biochem. J., 348, 539-549.
Organisms: Bacillus subtilis
Substrates and products: L-lysine -> (3S)-3,6-diaminohexanoate
Cofactors: S-adenosyl-L-methionine
Metals and ions: Iron (spectroscopic evidence for a [4Fe-4S]3+ cluster)
Activators (+): L-cysteine (required for in vitro activity); pyridoxal 5'-phosphate (required for in vitro activity); Sodium dithionite (required for in vitro activity)
KM: 8 mM for L-lysine
Specific activity: 0.62 µmol/min/mg
Subunits: tetramer (4 * 54061, electrospry ionization mass spectroscopy)
Molecular weight: 54061 Da (4 * 54061, electrospry ionization mass spectroscopy); 224000 Da (gel filtration)
Cloning: expression Escherichia coli
Purification: recombinant lysine 2,3-aminomutase, Streptomycin, ammonium sulfate, Sephacryl S-300, DEAE-Sephacryl

Cosper, N.J.; Booker, S.J.; Ruzicka, F.; Frey, P.A.; Scott, R.A. Direct FeS cluster involvement in generation of a radical in lysine 2,3-aminomutase (2000), Biochemistry, 39, 15668-15673.
Organisms: Clostridium subterminale
Natural substrates and products: L-lysine -> (3S)-3,6-diaminohexanoate (initial step in the catabolismus of L-lysine to acetyl-CoA and ammonia)
Substrates and products: L-lysine -> (3S)-3,6-diaminohexanoate
Cofactors: pyridoxal 5'-phosphate (1 pyridoxal 5'-phosphate per subunit); S-adenosyl-L-methionine
Metals and ions: Iron (KAM contains a [Fe4-S4] cluster); Zn2+ (KAM contains 1 Zn2+ per subunit)
Subunits: hexamer (6 * 47000, SDS-PAGE)
Molecular weight: 47000 Da (6 * 47000, SDS-PAGE)
Names used: KAM

Wu, W.; Booker, S.; Lieder, K.W.; Bandarian, V.; Reed, G.H.; Frey, P.A. Lysine 2,3-aminomutase and trans-4,5-dehydrolysine: characterization of an allylic analogue of a substrate-based radical in the catalytic mechanism (2000), Biochemistry, 39, 9561-9570.
Organisms: Clostridium subterminale
Natural substrates and products: L-lysine -> (3S)-3,6-diaminohexanoate (initial step in the catabolismus of L-lysine to acetyl-CoA and ammonia)
Cofactors: pyridoxal 5'-phosphate; S-adenosyl-L-methionine
Inhibitors (-): trans-4,5-dehydro-L-lysine (competes with L-lysine for binding to the active site)
Molecular weight: 280000 Da

Chen, D.; Walsby, C.; Hoffman, B.M.; Frey, P.A. Coordination and mechanism of reversible cleavage of S-adenosylmethionine by the [4Fe-4S] center in lysine 2,3-aminomutase (2003), J. Am. Chem. Soc., 125, 11788-11789.
Organisms: Clostridium subterminale
Natural substrates and products: L-lysine -> (3S)-3,6-diaminohexanoate (initial step in the catabolismus of L-lysine to acetyl-CoA and ammonia)
Cofactors: pyridoxal 5'-phosphate; S-adenosyl-L-methionine
Metals and ions: Iron (LAM contains an [4Fe-4S]+ cluster)
Names used: LAM

Pfluger, K.; Baumann, S.; Gottschalk, G.; Lin, W.; Santos, H.; Muller, V. Lysine-2,3-aminomutase and beta-lysine acetyltransferase genes of methanogenic archaea are salt induced and are essential for the biosynthesis of Nepsilon-acetyl-beta-lysine and growth at high salinity (2003), Appl. Environ. Microbiol., 69, 6047-6055.
Organisms: Methanococcus maripaludis, Methanococcus maripaludis DSM 2067, Methanosarcina mazei, Methanosarcina mazei DSM 3647
Protein: ablA (Q6LYX4) [Methanococcus maripaludis, Methanococcus maripaludis DSM 2067]; ablA (Q8PYC9) [Methanosarcina mazei, Methanosarcina mazei DSM 3647]
Function: malfunction (DELTAabl mutants of Methanococcus maripaludis no longer produced Nepsilon-acetyl-beta-lysine and are incapable of growth at high salt concentrations, indicating that the abl operon is essential for Nepsilon-acetyl-beta-lysine synthesis) [Methanococcus maripaludis]; physiological function (the enzyme is involved in the biosynthesis of Nepsilon-acetyl-beta-lysine, that is accumulated in the cells to respond to an osmotic upshock) [Methanosarcina mazei, Methanococcus maripaludis]
Expression: up-regulated (expression of the abl operon is strictly salt dependent) [Methanococcus maripaludis]; up-regulated (expression of the abl operon is strictly salt dependent. Expression of ablA and ablB at the standard NaCl concentration of 38.5 mM is not detectable, but it increases drastically with increasing salt concentrations in the growth medium. The level of transcription of the abl operon is identical in cells grown with 400 or 800 mM NaCl) [Methanosarcina mazei]
Names used: AblA [Methanosarcina mazei, Methanococcus maripaludis]

Lepore, B.W.; Ruzicka, F.J.; Frey, P.A.; Ringe, D. The X-ray crystal structure of lysine-2,3-aminomutase from Clostridium subterminale (2005), Proc. Natl. Acad. Sci. USA, 102, 13819-13824.
Organisms: Clostridium subterminale
Protein: kamA (Q9XBQ8)
Crystal structure: sitting drop vapor-diffucion, 2.1 A resolution, a L-selenomethionine-substituted complex of the enzyme with [4Fe-4S]2+, pyridoxal-5'-phosphate, S-adenosyl-L-methionine, and L-alpha-lysine. The unit cell contains a dimer of hydrogen-bonded, domain-swapped dimers

Brazeau, B.J.; Gort, S.J.; Jessen, H.J.; Andrew, A.J.; Liao, H.H. Enzymatic activation of lysine 2,3-aminomutase from Porphyromonas gingivalis (2006), Appl. Environ. Microbiol., 72, 6402-6404.
Organisms: Porphyromonas gingivalis
Substrates and products: L-Lys -> (3S)-3,6-diaminohexanoic acid
Activators (+): Ferredoxin (enzyme activity is dependent on the presence of flavodoxin, ferredoxin, or flavodoxin-NADP+ reductase); flavodoxin (enzyme activity is dependent on the presence of flavodoxin, ferredoxin, or flavodoxin-NADP+ reductase)
Specific activity: 30 µmol/min/mg (37°C, pH 8.0)
Cloning: expression in Escherichia coli

Behshad, E.; Ruzicka, F.J.; Mansoorabadi, S.O.; Chen, D.; Reed, G.H.; Frey, P.A. Enantiomeric free radicals and enzymatic control of stereochemistry in a radical mechanism: the case of lysine 2,3-aminomutases (2006), Biochemistry, 45, 12639-12646.
Organisms: Clostridium subterminale, Escherichia coli
Substrates and products: L-Lys -> (3S)-3,6-diaminohexanoic acid (the radical intermediate has (S)-configuration, and stereochemistry is determined by the conformation of the lysine side chain in the active site) [Clostridium subterminale]; L-Lys -> (3R)-3,6-diaminohexanoic acid (hydrogen transfer is not rate-limiting in reaction. The radical intermediate has (R)-configuration, and stereochemistry is determined by the conformation of the lysine side chain in the active site) [Escherichia coli]
kcat: 0.083 s-1 for L-Lys (pH 8.0, 37°C) [Escherichia coli]; 83 s-1 for L-Lys (pH 8.0, 37°C) [Clostridium subterminale]

Chen, D.; Frey, P.A.; Lepore, B.W.; Ringe, D.; Ruzicka, F.J. Identification of structural and catalytic classes of highly conserved amino acid residues in lysine 2,3-aminomutase (2006), Biochemistry, 45, 12647-12653.
Organisms: Clostridium subterminale, Clostridium subterminale SB4
Protein: kamA (Q9XBQ8) [Clostridium subterminale, Clostridium subterminale SB4]
Substrates and products: L-lysine -> (3S)-3,6-diaminohexanoate [Clostridium subterminale, Clostridium subterminale SB4]
Metals and ions: Iron ([4Fe-4S] cluster, 2.7 mol of iron per mol of subunit) [Clostridium subterminale]
Specific activity: 62 µmol/min/mg (recombinant wild-type with His-tag) [Clostridium subterminale]; 64 µmol/min/mg (wild-type) [Clostridium subterminale]; 88 µmol/min/mg (wild-type, Fe-S centers reconstituted) [Clostridium subterminale]
Variants: D165N (about 0.1% of wild-type activity, 0.23 mol iron and 0.13 mol sulfur per mol of subunit) [Clostridium subterminale]; D172N (no catalytic activity, 0.43 mol iron and 0.13 mol sulfur per mol of subunit) [Clostridium subterminale]; D293N (no catalytic activity, 0.97 mol iron and 0.05 mol sulfur per mol of subunit. Involved in binding of epsilon-aminium and alpha-carboxylate groups of substrate) [Clostridium subterminale]; D330A (no catalytic activity, 1.9 mol iron and 1.3 mol sulfur per mol of subunit. Involved in binding of epsilon-aminium and alpha-carboxylate groups of substrate) [Clostridium subterminale]; D330N (no catalytic activity, 1.0 mol iron and 0.63 mol sulfur per mol of subunit) [Clostridium subterminale]; D96N (less than 1% of wild-type activity, 1.2 mol iron and 0.95 mol sulfur per mol of subunit) [Clostridium subterminale]; E236Q (about 1% of wild-type activity, 0.7 mol iron and 0.5 mol sulfur per mol of subunit) [Clostridium subterminale]; E86Q (about 20% of wild-type activity, 0.5 mol iron and 0.4 mol sulfur per mol of subunit) [Clostridium subterminale]; R130K (no catalytic activity, 0.2 mol iron and 0.3 mol sulfur per mol of subunit) [Clostridium subterminale]; R130Q (no catalytic activity, 0.42 mol iron and 0.2 mol sulfur per mol of subunit) [Clostridium subterminale]; R134K (no catalytic activity, 1.5 mol iron and 1.5 mol sulfur per mol of subunit) [Clostridium subterminale]; R134Q (no catalytic activity, 2.8 mol iron and 2.7 mol sulfur per mol of subunit. Involved in binding of epsilon-aminium and alpha-carboxylate groups of substrate) [Clostridium subterminale]; R135K (about 16% of wild-type activity, 2.4 mol iron and 1.6 mol sulfur per mol of subunit) [Clostridium subterminale]; R135Q (about 1.5% of wild-type activity, 1.8 mol iron and 1.5 mol sulfur per mol of subunit) [Clostridium subterminale]; R136Q (about 1.2% of wild-type activity, 0.48 mol iron and 0.35 mol sulfur per mol of subunit) [Clostridium subterminale]

Hinckley, G.T.; Frey, P.A. Cofactor dependence of reduction potentials for [4Fe-4S]2+/1+ in lysine 2,3-aminomutase (2006), Biochemistry, 45, 3219-3225.
Organisms: Clostridium subterminale, Clostridium subterminale SB4
Metals and ions: Iron ([4Fe-4S]2+/1+ couple shows midpoint reduction potentials of -430 mV in presence of S-adenosyl-L-methionine, -460 mV in presence of S-adenosyl-l-homocysteine, -497 mV in presence of 5-(N-[(3S)-3-aminocarboxypropyl]-N-methylamino)-5-deoxyadenosine. In presence of dithiothreitol, dihydrolipoate, or cysteine, midpoint potentials are -479, -516, and -484 mV, resp.) [Clostridium subterminale]

Wang, S.C.; Frey, P.A. Binding energy in the one-electron reductive cleavage of S-adenosylmethionine in lysine 2,3-aminomutase, a radical SAM enzyme (2007), Biochemistry, 46, 12889-12895.
Organisms: Clostridium subterminale, Clostridium subterminale SB4
Substrates and products: L-lysine -> (3S)-3,6-diaminohexanoic acid [Clostridium subterminale, Clostridium subterminale SB4]
Cofactors: 4Fe-4S-center [Clostridium subterminale]
Metals and ions: Iron ([4Fe-4S] cluster. Reduction potential for the cluster is lowered by 0.17 V by the binding of lysine to enzyme, and the binding of S-adenosyl-L-methionine to the cluster elevates its reduction potential by 0.81 V. Thus binding of L-lysine and S-adenosylmethionine lower the barrier for reductive cleavage of S-adenosylmethionine at the active site from 32 kcal per mol to 9 kcal per mol) [Clostridium subterminale]
Names used: LAM [Clostridium subterminale]; lysine 2,3-aminomutase [Clostridium subterminale]

Chen, D.; Tanem, J.; Frey, P.A. Basis for the equilibrium constant in the interconversion of L-lysine and L-beta-lysine by lysine 2,3-aminomutase (2007), Biochim. Biophys. Acta, 1774, 297-302.
Organisms: Clostridium subterminale, Clostridium subterminale SB4
Substrates and products: L-Lys -> (3S)-3,6-diaminohexanoic acid [Clostridium subterminale, Clostridium subterminale SB4]; the equilibrium constants for reaction favor the beta-isomers. The value of the equilibrium constant is independent of pH between pH 6 and pH 11. It is temperature-dependent and ranges from 10.9 at 4°C to 6.8 at 65°C. Reaction is enthalpy-driven [Clostridium subterminale, Clostridium subterminale SB4]

Lees, N.S.; Chen, D.; Walsby, C.J.; Behshad, E.; Frey, P.A.; Hoffman, B.M. How an enzyme tames reactive intermediates: positioning of the active-site components of lysine 2,3-aminomutase during enzymatic turnover as determined by ENDOR spectroscopy (2006), J. Am. Chem. Soc., 128, 10145-10154.
Organisms: Clostridium subterminale, Clostridium subterminale SB4
Reaction and mechanism: L-lysine = (3S)-3,6-diaminohexanoate (the active site facilitates hydrogen atom transfer by enforcing van der Waals contact between radicals and their reacting partners thus minimizing side reactions of the highly active species) [Clostridium subterminale]
Inhibitors (-): 4-thia-L-lysine (substrate analogue, generates a stable analogues of the alpha-Lys radical) [Clostridium subterminale]; trans-4,5-dehydro-L-lysine (substrate analogue, generates a stable analogues of the alpha-Lys radical) [Clostridium subterminale]
Cloning: expression in Escherichia coli [Clostridium subterminale]
Purification: recombinant protein, purification under anaerobic conditions [Clostridium subterminale]

Frey, P.A.; Hegeman, A.D.; Ruzicka, F.J. The radical SAM superfamily (2008), Crit. Rev. Biochem. Mol. Biol., 43, 63-88.
Organisms: Clostridium subterminale
Protein: kamA (Q9XBQ8)
Substrates and products: L-lysine <=> (3S)-3,6-diaminohexanoic acid; S-adenosylmethionine <=> 5'-deoxyadenosylmethionine
Cofactors: pyridoxal 5'-phosphate
Metals and ions: Fe (contains traces of iron, and activity is enhanced by addition of ferrous ions)
Activators (+): Dithionite (activity absolutely depends on the addition of dithionite); S-adenosylmethionine (activity absolutely depends on the addition of S-adenosylmethionine)
Names used: LAM

Saum, R.; Mingote, A.; Santos, H.; Mueller, V. A novel limb in the osmoregulatory network of Methanosarcina mazei Goe1: N(epsilon)-acetyl-beta-lysine can be substituted by glutamate and alanine (2009), Environ. Microbiol., 11, 1056-1065.
Organisms: Methanosarcina mazei Go1
Natural substrates and products: alpha-lysine -> beta-lysine
Expression: down-regulated (a deletion mutant is constructed)
Variants: DELTAabl::pac (deletion mutant, loss of the ability to synthesise Nepsilon-acetyl-beta-lysine)
Names used: AblA; lysine-2,3-aminomutase

Frey, P.A.; Reed, G.H. Pyridoxal-5'-phosphate as the catalyst for radical isomerization in reactions of PLP-dependent aminomutases (2011), Biochim. Biophys. Acta, 1814, 1548-1557.
Organisms: Clostridium subterminale, Clostridium subterminale SB4
Substrates and products: (S)-lysine <=> (S)-beta-lysine [Clostridium subterminale, Clostridium subterminale SB4]
Cofactors: 4Fe-4S-center [Clostridium subterminale]; pyridoxal 5'-phosphate (dependent on) [Clostridium subterminale]
Metals and ions: Fe2+ (the activity is modestly increased by the addition of ferrous iron) [Clostridium subterminale]
Inhibitors (-): 4,5-dehydro-(S)-lysine (suicide inactivator) [Clostridium subterminale]
Oxidation stability: the enzyme is extremely sensitive to oxidation by air and is active under anaerobic conditions [Clostridium subterminale]
Names used: LAM [Clostridium subterminale]

Ruzicka, F.J.; Frey, P.A. Kinetic and spectroscopic evidence of negative cooperativity in the action of lysine 2,3-aminomutase (2010), J. Phys. Chem. B, 114, 16118-16124.
Organisms: Clostridium subterminale, Clostridium subterminale SB4
Substrates and products: L-2-aminobutyrate -> L-3-aminobutyrate (very low activity) [Clostridium subterminale, Clostridium subterminale SB4]; L-alanine -> beta-alanine (very low activity) [Clostridium subterminale, Clostridium subterminale SB4]; L-lysine <=> (3S)-3,6-diaminohexanoic acid (highly specific for L-lysine) [Clostridium subterminale, Clostridium subterminale SB4]; the enzyme does not display detectable activity toward D-lysine, L-glutamate, L-glutamine, L-threonine, L-homoserine, L-tyrosine, L-phenylalanine, L-valine, L-leucine, L-isoleucine, L-histidine, L-tryptophan, L-ornithine, or L-arginine [Clostridium subterminale, Clostridium subterminale SB4]
Cofactors: 4Fe-4S-center [Clostridium subterminale]; pyridoxal 5'-phosphate (dependent on) [Clostridium subterminale]; S-adenosyl-L-methionine [Clostridium subterminale]
Activators (+): ethylamine (saturating ethylamine accelerates the L-alanine reaction 70fold) [Clostridium subterminale]; methylamine (saturating methylamine accelerates the L-2-aminobutyrate reaction 47fold) [Clostridium subterminale]
kcat/KM: 8 mM-1 s-1 for L-lysine (at pH 8.0, 37°C, in 0.2 M Na-EPPS buffer) [Clostridium subterminale]
Subunits: homodimer (2 * 000, SDS-PAGE) [Clostridium subterminale]
Cloning: expressed in Escherichia coli [Clostridium subterminale]
Purification: Sephacryl S200 gel filtration [Clostridium subterminale]
Names used: LAM [Clostridium subterminale]